Bcr/abl
Mus musculus, PhosphoSitePlus kinase-substrate dataset

Notation: residue and position, then seven residues on each side, with modifiable residues in lower case

Substrates (2):
- Jak2 (Janus kinase 2): Y1008 LPQDKEyyKVKEPGE in PK_Tyr_Ser-Thr (in vitro, human kinase); Y1007 VLPQDKEyyKVKEPG in PK_Tyr_Ser-Thr (in vivo and in vitro, human kinase)
- Cdv3 (carnitine deficiency-associated gene expressed in ventricle 3): Y120 FEQREVDySGLRVQA in CDV3 (in vivo, human kinase)
